Regulon: YdcR regulon
Species: Thiobacillus denitrificans
Database: RegPrecise 3
Regulator family: GntR/MocR
Regulator locus tag: Tbd_1972
Regulog: YdcR - Various betaproteobacteria
Regulator type: Transcription factor
Size: 2 genes in 1 operons
Method: comparative genomics reconstruction; positions are relative to the first gene's start codon

Regulated operons:
Operon COG1845-Tbd_1971
  Site: GTCTGTGCCGGTCGG-(10)-TTCTGTGTCTGCACC at -88 (score 6.3)
  COG1845 (Tbd_1970): Cytochrome c oxidase polypeptide III (EC 1.9.3.1)
  Tbd_1971: hypothetical protein
